CRYBG2 (Homo sapiens): relations recorded in Comparative Toxicogenomics Database
Gene-to-gene relations here were derived automatically, often by joining two papers through a shared chemical. They need not mean that one gene acts on the other.

CRYBG2 has its expression controlled by NOG [PMID 27188386]; TGFB1 [PMID 30165855].
CRYBG2 is affected by 17beta-estradiol [PMID 30165855, 36828454]; 2,4,6-tribromophenol [PMID 31675489]; 2,4-dibromophenyl 2,4,6-tribromophenyl ether [PMID 31675489]; 3,3',5,5'-tetrabromobisphenol A [PMID 31675489]; CGP 52608 [PMID 28238834]; N-Nitrosopyrrolidine [PMID 32234424]; O-methyleugenol [PMID 32234424]; Selenium [PMID 19244175]; Silver [PMID 28959546]; Vitamin E [PMID 19244175]; aflatoxin B1 [PMID 19770486, 27153756, 30157460]; aldehyde [PMID 25014914]; all-trans-retinoic acid [PMID 23724009]; benzo[a]pyrene [PMID 20064835, 22316170, 27901495]; benzo[e]pyrene [PMID 30157460]; bis(2-chloroethyl) sulfide [PMID 25102026]; bis(2-ethylhexyl) phthalate [PMID 31163220]; bisphenol A [PMID 25181051, 31601247, 31675489, 36828454]; butanal [PMID 26079696]; copper(II) sulfate [PMID 19549813]; cyclosporin A [PMID 20106945, 25562108]; decabromodiphenyl ether [PMID 31675489]; dicrotophos [PMID 28302478]; dorsomorphin [PMID 27188386]; entinostat [PMID 27188386].
CRYBG2 is affected by ethyl methanesulfonate [PMID 23649840]; formaldehyde [PMID 23649840]; gallic acid [PMID 34408198]; gold molecular entity [PMID 34973136]; hydroquinone [PMID 29221148]; methapyrilene [PMID 30157460]; methyl methanesulfonate [PMID 23649840]; pentanal [PMID 26079696]; phenobarbital [PMID 19159669]; phenylmercury acetate [PMID 27188386]; progesterone [PMID 17404688, 21540246]; propanal [PMID 26079696]; silicon dioxide [PMID 34973136]; sodium arsenite [PMID 29301061]; testosterone [PMID 33359661]; urethane [PMID 28818685]; valproic acid [PMID 23179753, 23527032, 25979313, 26272509, 27188386, 28001369 and 1 more]; zearalenone [PMID 36828454].
CRYBG2 is in a complex with RORA.